Curated chemical-gene interactions, Comparative Toxicogenomics Database
Organism: Rattus norvegicus

Effects on cell and tissue processes:
- the compound inhibits the reaction [CYTH2 protein results in increased wound healing, spreading of cells], in Madin Darby Canine Kidney Cells (PMID 17563369)

Compound: LM11 compound (MeSH C521938)
